UBC9 (SGD:S000002222)
Organism: Saccharomyces cerevisiae S288C
Type: Gene Ontology causal activity model

Annotated activities:
- UBC9 has SUMO transferase activity [direct assay: PMID 9435231]
- UBC9 acts in mitotic spindle elongation [mutant phenotype: PMID 7800043]
- UBC9 acts in protein sumoylation [direct assay: PMID 9341106]
Other statements:
- UBC9 (located in condensed nuclear chromosome) [direct assay: PMID 16782016]
- UBC9 (located in nucleus) [direct assay: PMID 7800043]